Ortholog: potassium channel subfamily K, invertebrate
KEGG ortholog K05323
Symbol: KCNKN

Functional classification
- KEGG Orthology (KO) > Brite Hierarchies > Protein families: signaling and cellular processes > Ion channels
- Ion channels > Voltage-gated cation channels > Potassium channel, two-pore domain (K2P)

Genes in model organisms
- Drosophila melanogaster (fruit fly): CG10864, CG34396, CG42340, CG42594, CG43155, sand, galene
- Caenorhabditis elegans (nematode): twk-18, twk-39, twk-26, twk-28, twk-12, twk-35, twk-24, twk-10, twk-34, twk-48, twk-25, twk-3, twk-13, twk-21, twk-22, twk-33, twk-31, twk-45, twk-9

Cross-references
- TC: 1.A.1.9

References
- Kunkel MT et al. Mutants of a temperature-sensitive two-P domain potassium channel. J Neurosci 20:7517-24 (2000) doi:10.1523/JNEUROSCI.20-20-07517.2000
